# PKN2 (protein kinase N2)

Organism: Homo sapiens
Source: CollecTRI2
Regulator class: candidate transcription cofactor
Content: signed links from curated resources and from text mining of abstracts (ExTRI2); counts in brackets are statements of an increase or a decrease

Activated targets (10):
- AKT1 (AKT serine/threonine kinase 1): ExTRI2 (4 up, 0 down); PMID 27763641
- CDH2 (cadherin 2): ExTRI2 (3 up, 0 down); PMID 33437883
- CTTN (cortactin): ExTRI2; PMID 17403031
- EIF4E (eukaryotic translation initiation factor 4E): ExTRI2; PMID 11112322
- MYOG (myogenin): ExTRI2; PMID 27763641
- NOS3 (nitric oxide synthase 3): ExTRI2 (4 up, 0 down); PMID 34499618, 34720094
- PLCG1 (phospholipase C gamma 1): ExTRI2; PMID 15123640
- PRKCZ (protein kinase C zeta): ExTRI2; PMID 10764742
- RHOA (ras homolog family member A): ExTRI2; PMID 27104747
- SRF (serum response factor): ExTRI2; PMID 8910519

Repressed targets (5):
- IL10 (interleukin 10): ExTRI2 (1 up, 1 down); PMID 29368606, 20515922
- IL4 (interleukin 4): ExTRI2; PMID 29368606
- MEFV (MEFV innate immunity regulator, pyrin): ExTRI2; PMID 27569559
- PPARGC1A (PPARG coactivator 1 alpha): ExTRI2; PMID 28720584
- SREBF1 (sterol regulatory element binding transcription factor 1): ExTRI2; PMID 28720584

Targets with no sign in the literature, given a positive sign by the database's default rules (1):
- PDK1 (pyruvate dehydrogenase kinase 1): ExTRI2; PMID 11781095, 23106316
